ipriflavone
Homo sapiens, Comparative Toxicogenomics Database, MeSH C018986

Ipriflavone results in decreased activity of protein:
- KCNH2 (PMID 28551711)

Interactions in context:
- ipriflavone binds to and results in increased activity of ESR1 protein (PMID 9751507)
- ipriflavone binds to and results in increased activity of ESR2 protein (PMID 9751507)
- ipriflavone inhibits the reaction [SHH protein results in increased expression of GLI1 mRNA] (PMID 20434536)

Effects on cell and tissue processes:
- ipriflavone results in decreased positive regulation of smoothened signaling pathway, in Fibroblasts, Cells, Cultured (PMID 20434536)
